ajmaline and sarpagine biosynthesis

Source: MetaCyc pathway diagram

Identifier: PWY-5301

Processes:
1. 3-α(S)-strictosidine + H2O => D-glucopyranose + strictosidine-aglycone
   catalysed by: strictosidine glucosidase (inhibited by Cu2+, serpentine); strictosidine β-glucosidase [endoplasmic reticulum lumen]
2. strictosidine-aglycone => 4,21-dehydrogeissoschizine
3. 4,21-dehydrogeissoschizine + NADPH => NADP+ + geissoschizine
   catalysed by: geissoschizine dehydrogenase
4. geissoschizine + A => A(H2) + polyneuridine aldehyde
5. H2O + polyneuridine aldehyde => MeOH + 16-epivellosimine + CO2
   catalysed by: polyneuridine aldehyde esterase
6. acetyl-CoA + 16-epivellosimine <=> vinorine + coenzyme A
   catalysed by: vinorine synthase
7. H+ + vinorine + O2 + NADPH => NADP+ + vomilenine + H2O
   catalysed by: vinorine 21-hydroxylase
8. vomilenine + H+ + NADPH => NADP+ + 1,2-dihydrovomilenine
9. 1,2-dihydrovomilenine + H+ + NADPH => NADP+ + 17-O-acetylnorajmaline
   catalysed by: 1,2-dihydrovomilenine reductase
10. H2O + 17-O-acetylnorajmaline => norajmaline + acetate + H+
   catalysed by: acetylajmalan esterase
11. SAM + norajmaline => SAH + ajmaline + H+
12. SAM + 17-O-acetylnorajmaline => 17-O-acetylajmaline + SAH + H+
13. 17-O-acetylajmaline + H2O => ajmaline + acetate + H+
   catalysed by: acetylajmalan esterase
14. vomilenine + D-glucopyranose => H2O + raucaffricine
   catalysed by: raucaffricine glucosidase
15. vomilenine + UDP-α-D-glucose => raucaffricine + H+ + UDP
16. 16-epivellosimine => vellosimine
17. NADPH + vellosimine + H+ => NADP+ + 10-deoxysarpagine
18. O2 + NAD(P)H + H+ + 10-deoxysarpagine => sarpagine + H2O + NAD(P)+
   catalysed by: deoxysarpagine hydroxylase (inhibited by NADP+)
